Pathway figure: Points of complement inhibition
Paper: Complementing the Cancer-Immunity Cycle. Ruben Pio, et al. Front Immunol. 2019;10:774. PMC6473060, F2

Caption: Points of complement inhibition. Steps of the classical complement activation pathway and some inhibitors available for targeting these steps are shown. These points of therapeutic intervention may render synergistic antitumor activities in combination with anti-PD-1/PD-L1 therapies.
